11-oxyandrogens biosynthesis

Organisms with evidence: Homo sapiens, Mycobacterium tuberculosis H37Rv
Source: MetaCyc
The source copy stores no step order; order and directions below are inferred from shared metabolites.

Identifier: PWY-8202
Pathway class: Hormone, Neurotransmitter, and Signaling Molecule Biosynthesis
Expected taxonomic range: Mammalia

Steps:
1. pregnenolone + a reduced [NADPH-hemoprotein reductase] + oxygen => 17-α-hydroxypregnenolone + an oxidized [NADPH-hemoprotein reductase] + H2O (EC 1.14.14.19; RXN66-340)
   enzyme: pregnenolone 17-α-hydroxylase [Homo sapiens], encoded by CYP17A1 (P05093); located in membrane, endoplasmic reticulum
2. 17-α-hydroxypregnenolone + a reduced [NADPH-hemoprotein reductase] + oxygen => 3-β-hydroxyandrost-5-en-17-one + acetate + an oxidized [NADPH-hemoprotein reductase] + H2O + H+ (EC 1.14.14.32; RXN66-341)
   enzyme: 17-α-hydroxypregnenolone 17,20-lyase [Homo sapiens], encoded by CYP17A1 (P05093); located in membrane, endoplasmic reticulum
3. 3-β-hydroxyandrost-5-en-17-one + NAD+ <=> 5-androstene-3,17-dione + NADH + H+ (EC 1.1.1.145; RXN66-342)
   enzyme: DHA dehydrogenase [Homo sapiens], encoded by HSD3B1 (P14060); located in endoplasmic reticulum, membrane, mitochondrion
   enzyme: DHA dehydrogenase [Homo sapiens], encoded by HSD3B2 (P26439); located in membrane, endoplasmic reticulum, mitochondrion
   enzyme: dehydroepiandrosterone dehydrogenase [Mycobacterium tuberculosis], encoded by hsdD (Rv1106c); inhibited by trilostane (competitive); located in cytosol
4. 5-androstene-3,17-dione => androst-4-ene-3,17-dione (EC 5.3.3.1; RXN66-362)
   enzyme: 5-androstene-3,17-dione isomerase [Mycobacterium tuberculosis], encoded by hsdD (Rv1106c); located in cytosol
   enzyme: androstenedione isomerase [Homo sapiens], encoded by HSD3B2 (P26439); located in membrane, endoplasmic reticulum, mitochondrion
   enzyme: androstenedione isomerase [Homo sapiens], encoded by HSD3B1 (P14060); located in endoplasmic reticulum, membrane, mitochondrion
5. androst-4-ene-3,17-dione + 2 reduced  adrenodoxin + oxygen + 2 H+ => 11β-hydroxyandrostenedione + H2O + 2 oxidized adrenodoxin (EC 1.14.15.4; RXN-21980)
   enzyme: androstenedione 11beta-hydroxylase, gene not recorded
6. 11β-hydroxyandrostenedione + NADP+ <=> 11-oxoandrostenedione + NADPH + H+ (EC 1.1.1.146; RXN-21983)
   enzyme: 11beta-hydroxyandrostenedione 11-dehydrogenase, gene not recorded
7. 11-oxoandrostenedione + NADPH + H+ => 11-oxotestosterone + NADP+ (EC 1.1.1.64; RXN-21984)
   enzyme: 11-oxoandrostenedione 17beta-reductase, gene not recorded
8. androst-4-ene-3,17-dione + NADPH + H+ => testosterone + NADP+ (EC 1.1.1.64; 1.1.1.64-RXN)
   enzyme: androstenedione reductase [Homo sapiens], encoded by HSD17B3 (P37058)
   enzyme: Aldo-keto reductase family 1 member C3 [Homo sapiens], encoded by AKR1C3 (P42330)
   follows step 4
9. 3-β-hydroxyandrost-5-en-17-one + NADPH + H+ => androstenediol + NADP+ (EC 1.1.1.64; RXN-21977)
   no enzyme is linked to this step in the database
   follows step 2
10. androstenediol + NAD+ => 17β-hydroxyandrost-5-en-3-one + NADH + H+ (EC 1.1.1.145; RXN-21988)
   enzyme: Steroid Delta-isomerase (3 beta-hydroxysteroid dehydrogenase/ delta 5-->4-isomerase type 2), gene not recorded
11. 17β-hydroxyandrost-5-en-3-one => testosterone (EC 5.3.3.1; RXN-21989)
   enzyme: Steroid Delta-isomerase (3 beta-hydroxysteroid dehydrogenase/ delta 5-->4-isomerase type 2), gene not recorded
12. testosterone + 2 reduced  adrenodoxin + oxygen + 2 H+ => 11β-hydroxytestosterone + H2O + 2 oxidized adrenodoxin (EC 1.14.15.4; RXN-21981)
   enzyme: testosterone 11beta-hydroxylase, gene not recorded
   follows step 8
13. 11β-hydroxytestosterone + NADP+ <=> 11-oxotestosterone + NADPH + H+ (EC 1.1.1.146; RXN-21982)
   enzyme: 11beta-hydroxytestosterone 11-dehydrogenase, gene not recorded
14. 11-oxotestosterone + NADPH + H+ => 11-oxodihydrotestosterone + NADP+ (EC 1.3.1.22; RXN-22004)
   enzyme: 11-oxotestosterone 5alpha-reductase, gene not recorded
   follows step 7
15. 11-oxoandrostenedione + NADPH + H+ => 11-oxo-5α-androstanedione + NADP+ (EC 1.3.1.22; RXN-22005)
   enzyme: 11-oxoandrostenedione 5alpha-reductase, gene not recorded
   follows step 6
16. 11β-hydroxyandrostenedione + NADPH + H+ => 11β-hydroxy-5α-androstanedione + NADP+ (EC 1.3.1.22; RXN-22007)
   enzyme: 11beta-hydroxyandrostenedione 5alpha-reductase, gene not recorded
   follows step 5
17. 11β-hydroxy-5α-androstanedione + NADP+ => 11-oxo-5α-androstanedione + NADPH + H+ (EC 1.1.1.146; RXN-22008)
   enzyme: 11beta-hydroxy-5alpha-androstanedione 11-dehydrogenase, gene not recorded
18. 11-oxo-5α-androstanedione + NADPH + H+ => 11-oxodihydrotestosterone + NADP+ (EC 1.1.1.64; RXN-22006)
   enzyme: 11-oxo-5alpha-androstanedione 17beta-reductase, gene not recorded
   follows step 15
19. 11β-hydroxytestosterone + NADPH + H+ => 11β-hydroxydihydrotestosterone + NADP+ (EC 1.3.1.22; RXN-22009)
   enzyme: 11beta-hydroxytestosterone 5alpha-reductase, gene not recorded
   follows step 12
20. 11β-hydroxydihydrotestosterone + NADP+ => 11-oxodihydrotestosterone + NADPH + H+ (EC 1.1.1.146; RXN-22010)
   enzyme: 11beta-hydroxydihydrotestosterone 11-dehydrogenase, gene not recorded

Genes (6): CYP17A1, HSD3B1, HSD3B2, hsdD, HSD17B3, AKR1C3
